IMP biosynthesis via de novo pathway in Streptococcus suis (strain 05ZYH33)

Class: Purine metabolism

Sub-pathway: 5-formamido-1-(5-phospho-D-ribosyl)imidazole-4-carboxamide from 5-amino-1-(5-phospho-D-ribosyl)imidazole-4-carboxamide (10-formyl THF route)
Step 1 of 1: Bifunctional purine biosynthesis protein PurH, gene purH (SSU05_0032), UniProt A4VSB5, EC 2.1.2.3, 3.5.4.10
  (6R)-10-formyltetrahydrofolate + 5-amino-1-(5-phospho-beta-D-ribosyl)imidazole-4-carboxamide = 5-formamido-1-(5-phospho-D-ribosyl)imidazole-4-carboxamide + (6S)-5,6,7,8-tetrahydrofolate [RHEA:22192]
  IMP + H2O = 5-formamido-1-(5-phospho-D-ribosyl)imidazole-4-carboxamide [RHEA:18445]
  Evidence for the pathway: by sequence model

Sub-pathway: IMP from 5-formamido-1-(5-phospho-D-ribosyl)imidazole-4-carboxamide
Step 1 of 1: Bifunctional purine biosynthesis protein PurH, gene purH (SSU05_0032), UniProt A4VSB5, EC 2.1.2.3, 3.5.4.10
  (6R)-10-formyltetrahydrofolate + 5-amino-1-(5-phospho-beta-D-ribosyl)imidazole-4-carboxamide = 5-formamido-1-(5-phospho-D-ribosyl)imidazole-4-carboxamide + (6S)-5,6,7,8-tetrahydrofolate [RHEA:22192]
  IMP + H2O = 5-formamido-1-(5-phospho-D-ribosyl)imidazole-4-carboxamide [RHEA:18445]
  Evidence for the pathway: by sequence model
